Antazoline H1-Antihistamine Blood Vessel Constriction Action Pathway (SMP0175004, PW176691)

Organism: Homo sapiens
Category: Metabolite Pathway / Drug Action

Description
Antazoline is an antihistamine agent used for the symptomatic treatment of nasal congestion and allergic conjunctivitis. H1-antihistamines interfere with the agonist action of histamine at the H1 receptor and are administered to attenuate inflammatory process in order to treat conditions such as allergic rhinitis, allergic conjunctivitis, and urticaria. H1-antihistamines act on H1 receptors in T-cells to inhibit the immune response, in blood vessels to constrict dilated blood vessels, and in smooth muscles of lungs and intestines to relax those muscles. Allergies causes blood vessel dilation which causes swelling (edema) and fluid leakage. Antazoline inhibits the H1 histamine receptor on blood vessel endothelial cells. This normally activates the Gq signalling cascade which activates phospholipase C which catalyzes the production of Inositol 1,4,5-trisphosphate (IP3) and Diacylglycerol (DAG). Because of the inhibition, IP3 doesn't activate the release of calcium from the sarcoplasmic reticulum, and DAG doesn't activate the release of calcium into the cytosol of the endothelial cell. This causes a low concentration of calcium in the cytosol, and it, therefore, cannot bind to calmodulin. Calcium bound calmodulin is required for the activation of the calmodulin-binding domain of nitric oxide synthase. The inhibition of nitric oxide synthesis prevents the activation of myosin light chain phosphatase. This causes an accumulation of myosin light chain-phosphate which causes the muscle to contract and the blood vessel to constrict, decreasing the swelling and fluid leakage from the blood vessels caused by allergens.

Proteins
Protein kinase C alpha type (PRKCA, P17252); Histamine H1 receptor (HRH1, P35367); Nitric oxide synthase, endothelial (NOS3, P29474); Voltage-dependent P/Q-type calcium channel subunit alpha-1A (CACNA1A, O00555); Voltage-dependent L-type calcium channel subunit beta-1 (CACNB1, Q02641); Voltage-dependent calcium channel subunit alpha-2/delta-2 (CACNA2D2, Q9NY47); Inositol 1,4,5-trisphosphate receptor type 1 (ITPR1, Q14643); Myosin light chain 3 (MYL3, P08590); Calmodulin-1 (CALM1, P0DP23); Myosin light chain kinase, smooth muscle (MYLK, Q15746); Phospholipase; Calmodulin

Genes in the diagram
GNAQ, PLCB1, PPP1CB

Compounds and other labels in the diagram
Activation; Antazoline; Calcium; Citrulline; diacylglycerol; FAD; Flavin Mononucleotide; Histamine; Hydrogen Ion; Inhibition; Inositol 1,4,5-trisphosphate; L-Arginine; Magnesium; Manganese; NADP; NADPH; Nitric oxide; Oxygen; Phosphatidylinositol 4,5-bisphosphate; Protein; Tetrahydrobiopterin; Water

References
PMID 22035879, PMID 7913608, PMID 2174351, PMID 11752352, PMID 2890562, PMID 6701456, PMID 6387510, PMID 4074605, PMID 6449094, PMID 29126136, PMID 6385987, PMID 7925473, PMID 12508121, PMID 3417683, PMID 3357795, PMID 2789520, PMID 11118617